unm_tg283c (ZFIN:ZDB-GENE-070117-553)
GO-CAM causal activity model. Organism: Danio rerio.

Annotated activities:
- ZDB-GENE-070117-553 acts causally upstream of or within developmental pigmentation [mutant phenotype: PMID 9007256]